Organism: Saccharomyces cerevisiae
Category: Protein Pathway / Kinase Signaling; Stress-Activated Signaling; Cellular Response

Summary:
Stress-activated protein kinase pathways in Saccharomyces. The HOG1 MAPK pathway is controlled by two separate osmosensors, SLN1 and SHO1. Sln1 is activated in low osmolarity, thus repressing Ssk1 by phosphorylating it. Ssk1 is in charge of activating Ssk2/22 which in turn activates Pbs2 and in turn activates Hog1. SHO1 is activated during high osmolarity, resulting in Ste11 being activated, which in turn activates Pbs2 and activates Hog1. Ptp2 and Ptp3 negatively regulates Hog1.

Regulation:
MAP kinase kinase PBS2 (PBS2) activates (+) Mitogen-activated protein kinase HOG1 (HOG1)
Serine/threonine-protein kinase STE11 (STE11) activates (+) MAP kinase kinase PBS2 (PBS2)
Phosphorylated MAP kinase kinase kinase SSK2 (SSK2) activates (+) MAP kinase kinase PBS2 (PBS2)
Tyrosine-protein phosphatase (PTP1, PTP2)  inhibits (-) Mitogen-activated protein kinase HOG1 (HOG1)
High osmolarity signaling protein SHO1 (SHO1) activates (+) Serine/threonine-protein kinase STE11 (STE11)
Serine/threonine-protein kinase SSK22 (SSK22) activates (+) MAP kinase kinase PBS2 (PBS2)
Osmolarity two-component system protein SSK1 (SSK1) activates (+) Serine/threonine-protein kinase SSK22 (SSK22)
Osmolarity two-component system protein SSK1 (SSK1) activates (+) Phosphorylated MAP kinase kinase kinase SSK2 (SSK2)

Proteins:
Serine/threonine-protein kinase STE11 (STE11, P23561); High osmolarity signaling protein SHO1 (SHO1, P40073); Mitogen-activated protein kinase HOG1 (HOG1, P32485); Osmolarity two-component system protein SSK1 (SSK1, Q07084); Tyrosine-protein phosphatase 1 (PTP1, P25044); Tyrosine-protein phosphatase 2 (PTP2, P29461); Serine/threonine-protein kinase SSK22 (SSK22, P25390); MAP kinase kinase kinase SSK2 (SSK2, P53599); MAP kinase kinase PBS2 (PBS2, P08018)

References:
PMID 9797451, PMID 8808622, PMID 14665464, PMID 14656441, PMID 15628880, PMID 10512701, PMID 8183345, PMID 9169871, PMID 7624781, PMID 9169873, PMID 24374639, PMID 1574125, PMID 9169868, PMID 2276621, PMID 1479360, PMID 3039511, PMID 9090053, PMID 9032256, PMID 7681220

Pathway: Stress-Activated Signalling Pathways: High Osmolarity (SMP0002411, PW002516)